Organism: Bos taurus
Type: enzyme
EC: 1.5.1.8, 1.5.1.9
General function: Amino acid transport and metabolism
Specific function: Bifunctional enzyme that catalyzes the first two steps in lysine degradation. The N-terminal and the C-terminal contain lysine-oxoglutarate reductase and saccharopine dehydrogenase activity, respectively (By similarity).

Reactions
L-Lysine + NADPH + Oxoglutaric acid => Saccharopine + NADP + Water
Saccharopine + Water + NAD => Allysine + L-Glutamic acid + NADH

Associated metabolites
L-Glutamic acid; L-Lysine; Oxoglutaric acid; NADP; NADPH; Saccharopine; NAD; Allysine; NADH

Pathways
Amino-acid degradation; Glutaryl-CoA from L-lysine: step 1/6.; Glutaryl-CoA from L-lysine: step 2/6; L-lysine degradation via saccharopine pathway; Lysine Degradation (SMP0087203)

Protein: Alpha-aminoadipic semialdehyde synthase, mitochondrial (gene AASS, UniProt A8E657, BMDBP00631)